MNXR109341: R05130

Reaction: 1-piperideine + Pelletierine = H(+) + Anapheline
Mass and charge balanced.

The same reaction in each source database:
- KEGG R05130: Piperideine + Pelletierine <=> L-(+)-Anaferine
- ModelSEED rxn03479 (R05130): Piperideine + Pelletierine = Anapheline
